# gluconeogenesis II ( Methanobacterium thermoautotrophicum ) (PWY-6142)

Organism: Pseudomonas aeruginosa PAO1
Source: PAMDB

## Proteins
FdhE protein (fdhE, PA4809); Bifunctional protein folD (folD, PA1796); probable acetyl-coa synthetase (PA3568); 5,10-methylenetetrahydrofolate reductase (metF, PA0430); Glucose-6-phosphate isomerase (pgi, PA4732); fructose-1,6-bisphosphate aldolase Fructose-1,6-bisphosphate triosephosphate-lyase (fda, PA0555); probable aldolase (PA3430); probable aldolase 4-hydroxy-2-oxoglutarate aldolase; 2-keto-3-deoxy-6-phosphogluconate aldolase (PA3131); probable aldolase (PA2843); Triosephosphate isomerase (tpiA, PA4748); Phosphoglucomutase (pgm, PA5131); Enolase (eno, PA3635); enolase-phosphatase E-1 (masA, PA1685); Pyruvate kinase II (pykA, PA4329); Pyruvate kinase I (pykF, PA1498); Phosphoenolpyruvate carboxylase (ppc, PA3687); probable biotin carboxylase subunit of a transcarboxylase (PA5436); probable transcarboxylase subunit (PA5435); probable pyruvate carboxylase (PA1400); Carbonic anhydrase 2 (can, PA4676); Carbonic anhydrase 1 (cynT, PA2053); probable carbonic anhydrase (PA0102)

## Metabolites
oxaloacetate; hydrogen+carbonate; phosphoenolpyruvate; 2-phospho-D-glycerate; 3-phospho-D-glycerate; dihydroxyacetone+phosphate; D-glyceraldehyde+3-phosphate; fructose+1,6-bisphosphate; AMP; beta-D-glucose+6-phosphate; beta-D-fructofuranose+6-phosphate; pyruvate; acetyl-CoA; carbon+monoxide; coenzyme+A; 5-methyl-tetrahydrofolate; 5,10-methylenetetrahydrofolate; 5,10-methenyltetrahydrofolate; H2O; H+; tetrahydrofolate; ATP; ADP; phosphate; 10-formyl-tetrahydrofolate; NADP+; formate; CO2; NADPH